Integrative Analysis of Treg-Glial Interactions
Organism: Homo sapiens. WikiPathways WP5561.
Classified as: signaling pathway pertinent to the brain and nervous system; signaling pathway

Interaction Between Regulatory T cells, microglia, oligodendrocytes and oligodendrocyte precursor cells

Interactions (the order is not curated; it follows the arrows of the diagram):
1. IL2 -> Cell proliferation Tregs (PMID 30893423)
2. IL2 binds IL2RB:IL2RG:IL2RA complex (PMID 30893423)
3. Cell proliferation Tregs -> AREG
4. AREG is linked to SSTR2
5. AREG binds EGFR (PMID 27432879)
6. AREG -| IL6 (PMID 30893423)
7. AREG -> Microglia phenotipic change: "Reparative microglia" (PMID 38040953)
8. EGFR stimulates AREG/EGFR/GSK-3ß pathway (PMID 27432879)
9. Microglia phenotipic change: "Reparative microglia" is linked to (LGALS3, IGF1)
10. Microglia phenotipic change: "Reparative microglia" is linked to (CXCL12, SEMA3F)
11. Microglia phenotipic change: "Reparative microglia" is linked to SPP1
12. Microglia phenotipic change: "Reparative microglia" is linked to CXCL1
13. (LGALS3, IGF1) => OPC differentiation
14. (CXCL12, SEMA3F) => OPC migration
15. SPP1 => OPC proliferation
16. CXCL1 -| OPC migration
17. IL2RB:IL2RG:IL2RA complex modifies (JAK1 {P}, JAK3 {P})
18. (JAK1 {P}, JAK3 {P}) stimulates STAT5A {P}:STAT5B complex (PMID 38807592, 36399073)
19. STAT5A {P}:STAT5B complex stimulates FOXP3 [nucleus] (PMID 38807592)
20. CD80:CD86 complex binds CD28
21. MHC/Ag binds TRBC2:TRBC1:TRAC complex
22. TRBC2:TRBC1:TRAC complex -> Cell proliferation Tregs (PMID 30893423)
23. TRBC2:TRBC1:TRAC complex stimulates PI3K/Akt/mTor pathway (PMID 22539794)
24. PI3K/Akt/mTor pathway -| FOXO1 (PMID 22539794)
25. serotonine -> Cell proliferation Tregs (PMID 30893423)
26. serotonine binds HTR7
27. IL33 -> Cell proliferation Tregs (PMID 30893423)
28. IL33 binds IL1RAP:SSTR2 complex
29. IL1RAP:SSTR2 complex stimulates MAPK14
30. MAPK14 stimulates FOXP3 [nucleus] (PMID 28484466)
31. CD47 -> SIRPA
32. SIRPA stimulates RAC1/Akt-pathway
33. RAC1/Akt-pathway -> Neuroprotection and cell survival
34. CCL1 binds CCR8
35. CCR8 -> Chemotaxis
36. CD274 binds PDCD1 (PMID 37161548)
37. PDCD1 -| Inflammation (PMID 37161548)
38. PDCD1 stimulates FOXP3 [nucleus] (this step stimulates (TGFB2, TGFB1); PMID 37161548)
39. CCL20 binds CCR6
40. CCR6 -> Chemotaxis
41. (FOXO1, FOXO3) -| FOXP3 [nucleus] (PMID 22539794)
42. IL10 binds IL10RA:IL10RB complex (PMID 38807592)
43. IL10 -| Expression of pro-inflammatory cytokines (PMID 24146044)
44. IL10RA:IL10RB complex modifies (JAK1 {P}, TYK2 {P})
45. (JAK1 {P}, TYK2 {P}) stimulates STAT3 {P} (PMID 38807592)
46. cell is linked to Pro-inflammatory cytokines
47. cell is linked to (IL1B, TNF, ROS1, IFNG, glutamate, FAM20C, nitric oxide)
48. cell is linked to IGF1
49. Pro-inflammatory cytokines -> Inflammation
50. (IL1B, TNF, ROS1, IFNG, glutamate, FAM20C, nitric oxide) => cell
51. IGF1 => cell
52. DNA [nucleus] stimulates NLRP3 (PMID 36803990)
53. NLRP3 stimulates CASP1 (PMID 36803990)
54. CASP1 stimulates GSDMD (PMID 36803990)
55. GSDMD -> Gasdermin pore (PMID 36803990)
56. Gasdermin pore is linked to IL18
57. Gasdermin pore is linked to IL1B
58. TGM2 [nucleus] -> Oligodendrogenesis (PMID 37197653)
59. TNF binds TNFRSF1B (PMID 38807592)
60. TNFRSF1B stimulates (NFKB2, NFKB1) (PMID 38807592, 31597740)
61. (NFKB2, NFKB1) stimulates FOXP3 [nucleus] (PMID 38807592, 31597740)
62. cell -| (MYD88, TLR4)
63. cell is linked to SPP1
64. cell is linked to LGALS1
65. cell stimulates (TGM2, VEGFA) (PMID 37197653)
66. cell is linked to OSM
67. cell is linked to CCN3
68. cell is linked to IL4
69. cell -| MMP9 (PMID 37161548)
70. (MYD88, TLR4) stimulates (NFKB2, NFKB1) (PMID 36803990)
71. (NFKB2, NFKB1) stimulates (NFKB2 {P}, NFKB1 {P}) (PMID 36803990)
72. SPP1 binds ITGB3:ITGAV complex (PMID 36028641)
73. SPP1 binds CD44 (PMID 36028641)
74. ITGB3:ITGAV complex stimulates MAPK/ERK pathway
75. ITGB3:ITGAV complex stimulates PI3K/Akt pathway (PMID 35453590)
76. ITGB3:ITGAV complex stimulates PTK2 (PMID 35453590)
77. ITGB3:ITGAV complex stimulates Microglia phenotipic change: "Reparative microglia"
78. MAPK/ERK pathway stimulates NFKB2
79. MAPK/ERK pathway -> Phagocytosis
80. PTK2 stimulates RAC1 (PMID 35453590)
81. PTK2 stimulates CDC42 (PMID 35453590)
82. RAC1 -> Actin remodeling and cell migration (PMID 35453590)
83. CDC42 -> Actin remodeling and cell migration (PMID 35453590)
84. CD44 stimulates MAPK/ERK pathway
85. OSM -> OPC differentiation
86. CCN3 -> OPC differentiation (PMID 28288125, 37161548)
87. IL4 -| Microglial activity
88. MMP9 -> Damage BBB (PMID 37161548)
89. (TGFB2, TGFB1) binds TGFBR2:TGFBR1:TGFBR3 complex (PMID 38807592)
90. (TGFB2, TGFB1) -| Expression of pro-inflammatory cytokines (PMID 24146044)
91. TGFBR2:TGFBR1:TGFBR3 complex stimulates (SMAD2 {P}, SMAD3 {P}) (PMID 38807592)
92. (SMAD2 {P}, SMAD3 {P}) stimulates FOXP3 [nucleus] (PMID 38807592)
93. TGFB2 stimulates OPC differentiation
94. IGF1 binds IGF1R (PMID 25339185)
95. IGF1R stimulates PI3K/Akt-pathway (PMID 25339185)
96. IGF1R stimulates MAPK-pathway (PMID 17898809)
97. (IL12A, EBI3) -| Expression of pro-inflammatory cytokines (PMID 39097202)
98. (IL12A, EBI3) binds IL12RB1:IL12RB2 complex (PMID 38807592)
99. IL12RB1:IL12RB2 complex modifies (TYK2 {P}, JAK1 {P})
100. (TYK2 {P}, JAK1 {P}) stimulates (STAT1 {P}, STAT4 {P}) (PMID 38807592)
101. EBI3 stimulates OPC differentiation
102. (ITGA2, MCAM) => OPC differentiation (PMID 38040953, 38467607)
103. MAPK/ERK-pathway -| OPC differentiation (PMID 30815939)
104. PI3K/Akt-pathway stimulates OPC differentiation (PMID 34356682)
105. cell -> cell
106. PDGFA binds PDGFRA
107. APOD stimulates Pro-inflammatory cytokines (PMID 36914969)
108. JAK/STAT3 pathway stimulates APOD
109. JAK/STAT3 pathway stimulates SOCS3 (PMID 36914969)
110. SOCS3 -| IFNG (PMID 36914969)
111. SOCS3 -| JAK/STAT3 pathway (PMID 36914969)

Also drawn, without a connecting line: AIF1; CX3CR1; P2RY12; TMEM119; CD68; HEXB; CD4; CTLA4; FOXP3; IKZF2; TNF; KLRG1; IL1B; NOS2; CNP; GALC; OLIG2; FOXO4; NKX6-1; MBP; OLIG1; MOG; PLP1; NKX6-2; SOX9; NKX2-2; CSPG4

Genes and proteins (115): FOXP3, TGM2, STAT3, MOG, CNP, LGALS3, IL1RAP, CSPG4, FOXO4, TNF, TYK2, IL2RB, IL1B, STAT1, TRBC2, IGF1, CXCL12, CCL20, TGFBR2, ITGB3, STAT5A, IL33, IL12RB1, IL12A, CTLA4, LGALS1, IL2RG, IL10RA, JAK1, CCL1, NFKB2, CCR8, IL2, TRBC1, SMAD2, NKX6-2, OLIG2, TGFBR1, MAPK14, SPP1, IGF1R, IL10, NOS2, CCN3, ROS1, CD80, SIRPA, EBI3, KLRG1, IFNG, STAT4, CXCL1, TGFB2, FOXO1, OSM, IKZF2, STAT5B, PDGFA, IL12RB2, NKX2-2, FAM20C, NKX6-1, SOX9, TGFBR3, GALC, EGFR, MBP, IL10RB, SMAD3, FOXO3, SEMA3F, VEGFA, ITGA2, HTR7, CCR6, PDGFRA, CD47, CD274, AREG, JAK3, TNFRSF1B, MMP9, IL2RA, NFKB1, TRAC, IL4, TGFB1, PDCD1, OLIG1, PLP1, SSTR2, MCAM, CD4, CD28, ITGAV, CD86, CD68, PTK2, MYD88, AIF1, P2RY12, RAC1, IL6, CASP1, GSDMD, TMEM119, SOCS3, IL18, TLR4, CX3CR1, NLRP3, APOD, CDC42, HEXB, CD44

Metabolites: serotonine, glutamate, nitric oxide

Diagram labels: MARKERS Microglia; Dopaminergic neuron; Antigen-presenting cell (APC); MARKERS Tregs; IL-33R; Microglia; TCR; IL-2R; Regulatory T cell (Treg); IntegrinR αVβ3; IL-10R; TNFR2; Legend; TGF-ß; TGFßR; Receptor; Protein/gene product; IL-35; Metabolite; Secretion product; IL-35R; Markers; MARKERS Oligodendrocyten; Oligodendrocyte; DAMAGE; REPAIR; MARKERS OPCs; Oigodendrocyte precursor cell (OPC); A2B5
Literature for components:
- FOXP3: PMID 38807592
- TGM2: PMID 37197653
- STAT3 {P}: PMID 38807592
- MOG: PMID 38040953
- CNP: PMID 33526585
- LGALS3: PMID 35798226, 34831271
- IL1RAP: PMID 38040953, 28484466
- CSPG4: PMID 33526585
- FOXO4: PMID 33526585
- TNF: PMID 38040953, 38807592
- TYK2 {P}: PMID 38807592
- IL2RB: PMID 38807592
- IL1B: PMID 23981039, 27663285
- STAT1 {P}: PMID 38807592
- TRBC2: PMID 38040953
- IGF1: PMID 23981039, 35370981
- CXCL12: PMID 35798226, 34356682
- CCL20: PMID 30893423
- TGFBR2: PMID 38807592
- ITGB3: PMID 35453590
- STAT5A {P}: PMID 38807592
- IL33: PMID 28484466
- IL12RB1: PMID 38807592
- IL12A: PMID 32044328
- IGF1: PMID 35798226, 33173466
- CTLA4: PMID 38040953
- LGALS1: PMID 17706645
- IL2RG: PMID 38807592
- IL10RA: PMID 38807592
- JAK1 {P}: PMID 38807592
- CCL1: PMID 30893423
- NFKB2 {P}: PMID 36803990
- CCR8: PMID 38040953
- IL2: PMID 30893423
- TRBC1: PMID 38040953
- SMAD2 {P}: PMID 38807592
- NKX6-2: PMID 33526585
- OLIG2: PMID 33526585
- serotonine: PMID 30893423
- TGFBR1: PMID 38807592
- MAPK14: PMID 28484466
- SPP1: PMID 35798226, 36525591
- IGF1R: PMID 25339185
- IL10: PMID 38040953
- NOS2: PMID 38040953
- CCN3: PMID 38040953
- TNF: PMID 23981039, 25540015, 37628811
- ROS1: PMID 23981039, 15998743
- CD80: PMID 34177907
- FOXP3: PMID 38040953
- SIRPA: PMID 38040953
- EBI3: PMID 32044328
- KLRG1: PMID 30893423
- IFNG: PMID 23981039, 10759183
- STAT4 {P}: PMID 38807592
- CXCL1: PMID 35798226, 34356682
- TGFB2: PMID 38040953
- FOXO1: PMID 22539794
- OSM: PMID 38040953
- IGF1: PMID 25339185
- IKZF2: PMID 30893423
- STAT5B: PMID 38807592
- PDGFA: PMID 33526585
- IL12RB2: PMID 38807592
- NKX2-2: PMID 33526585
- glutamate: PMID 23981039, 11205156
- FAM20C: PMID 23981039
- NKX6-1: PMID 33526585
- NFKB2: PMID 31597740, 38807592
- SOX9: PMID 33526585
- TGFBR3: PMID 38807592
- GALC: PMID 33526585
- EGFR: PMID 27432879
- MBP: PMID 33526585
- IL10RB: PMID 38807592
- SMAD3 {P}: PMID 38807592
- FOXO3: PMID 22539794
- SEMA3F: PMID 35798226, 17855378, 35822550
- VEGFA: PMID 37197653
- ITGA2: PMID 38040953
- HTR7: PMID 38040953
- CCR6: PMID 38040953
- PDGFRA: PMID 33526585
- CD47: PMID 38040953, 11306274
- CD274: PMID 37161548
- AREG: PMID 38040953
- JAK3 {P}: PMID 38807592
- TNFRSF1B: PMID 38807592, 31597740
- MMP9: PMID 37161548
- IL2RA: PMID 38807592
- NFKB1: PMID 31597740, 38807592
- TRAC: PMID 38040953
- IL4: PMID 34015256
- TGFB1: PMID 38040953
- PDCD1: PMID 37161548
- OLIG1: PMID 33526585
- PLP1: PMID 33526585
- nitric oxide: PMID 23981039, 15998743
- SSTR2: PMID 38040953, 28484466
- MCAM: PMID 38040953
- CD4: PMID 36803990
- CD28: PMID 34177907
- ITGAV: PMID 35453590
- NFKB1 {P}: PMID 36803990
- CD86: PMID 34177907
- SPP1: PMID 34015256
- PTK2: PMID 35453590
- MYD88: PMID 36803990
- RAC1: PMID 35453590
- IL6: PMID 36803990
- CASP1: PMID 36803990
- IFNG: PMID 36803990
- GSDMD: PMID 36803990
- NFKB2: PMID 36803990
- SOCS3: PMID 36914969
- IL18: PMID 36803990
- TLR4: PMID 36803990
- NFKB1: PMID 36803990
- NLRP3: PMID 36803990
- APOD: PMID 36914969
- CDC42: PMID 35453590
- IL1B: PMID 36803990, 38040953
- TNF: PMID 36803990
- CD44: PMID 35453590
- IL1B: PMID 36803990
References:
- Shi L et al. (2021) Treg cell-derived osteopontin promotes microglia-mediated white matter repair after ischemic stroke. Immunity. PMID 34015256
- Williams A et al. (2007) Semaphorin 3A and 3F: key players in myelin repair in multiple sclerosis? Brain. PMID 17855378
- Cheru N et al. (2023) Regulatory T cells in peripheral tissue tolerance and diseases. Front Immunol. PMID 37197653
- Ma J et al. (2012) Protein kinase C-θ inhibits inducible regulatory T cell differentiation via an AKT-Foxo1/3a-dependent pathway. J Immunol. PMID 22539794
- Zong Y et al. (2024) Regulation of Treg cells by cytokine signaling and co-stimulatory molecules. Front Immunol. PMID 38807592
- Zhang Y et al. (2021) Treg: A Promising Immunotherapeutic Target in Oral Diseases. Front Immunol. PMID 34177907
- Werner P et al. (2000) Glutamate excitotoxicity--a mechanism for axonal damage and oligodendrocyte death in Multiple Sclerosis? J Neural Transm Suppl. PMID 11205156
- Pouly S et al. (2000) Interferon-gamma modulates human oligodendrocyte susceptibility to Fas-mediated apoptosis. J Neuropathol Exp Neurol. PMID 10759183
- Huang H et al. (2023) Immunological Markers for Central Nervous System Glia. Neurosci Bull. PMID 36028641
- Lin EY et al. (2023) Osteopontin (OPN)/SPP1: from its biochemistry to biological functions in the innate immune system and the central nervous system (CNS). Int Immunol. PMID 36525591
- Harris F et al. (2023) IL-2-based approaches to Treg enhancement. Clin Exp Immunol. PMID 36399073
- Aigrot MS et al. (2022) Genetically modified macrophages accelerate myelin repair. EMBO Mol Med. PMID 35822550
- Ebner F et al. (2013) Microglial activation milieu controls regulatory T cell responses. J Immunol. PMID 24146044
- Rahimian R et al. (2022) Targeting microglia-oligodendrocyte crosstalk in neurodegenerative and psychiatric disorders. Drug Discov Today. PMID 35798226
- Li J et al. (2005) Peroxynitrite generated by inducible nitric oxide synthase and NADPH oxidase mediates microglial toxicity to oligodendrocytes. Proc Natl Acad Sci U S A. PMID 15998743
- de la Fuente AG et al. (2024) Ageing impairs the regenerative capacity of regulatory T cells in mouse central nervous system remyelination. Nat Commun. PMID 38467607
- Liu X et al. (2020) Regulatory T cell is critical for interleukin-33-mediated neuroprotection against stroke. Exp Neurol. PMID 32044328
- Kalafatakis I et al. (2021) Oligodendrocytes and Microglia: Key Players in Myelin Development, Damage and Repair. Biomolecules. PMID 34356682
- Liu R et al. (2023) Regulatory T cells promote functional recovery after spinal cord injury by alleviating microglia inflammation via STAT3 inhibition. CNS Neurosci Ther. PMID 36914969
- Dombrowski Y et al. (2017) Regulatory T cells promote myelin regeneration in the central nervous system. Nat Neurosci. PMID 28288125
- Ito M et al. (2019) Tissue regulatory T cells and neural repair. Int Immunol. PMID 30893423
- Suo N et al. (2019) Inhibition of MAPK/ERK pathway promotes oligodendrocytes generation and recovery of demyelinating diseases. Glia. PMID 30815939
- Tao Y et al. (2007) Mechanisms of disease: signaling of the insulin-like growth factor 1 receptor pathway--therapeutic perspectives in cancer. Nat Clin Pract Oncol. PMID 17898809
- Liston A et al. (2024) Brain regulatory T cells. Nat Rev Immunol. PMID 38040953
- Tseng WY et al. (2019) TNF receptor 2 signaling prevents DNA methylation at the Foxp3 promoter and prevents pathogenic conversion of regulatory T cells. Proc Natl Acad Sci U S A. PMID 31597740
- Zhou Y et al. (2017) Interleukin-1β impedes oligodendrocyte progenitor cell recruitment and white matter repair following chronic cerebral hypoperfusion. Brain Behav Immun. PMID 27663285
- Patrick Miller-Rhodes (2022) A Guide to Microglia Markers https://www.biocompare.com/Editorial-Articles/586779-A-Guide-to-Microglial-Markers/.
- Griesenauer B et al. (2017) The ST2/IL-33 Axis in Immune Cells during Inflammatory Diseases. Front Immunol. PMID 28484466
- Ishibashi S et al. (2007) Galectin-1 regulates neurogenesis in the subventricular zone and promotes functional recovery after stroke. Exp Neurol. PMID 17706645
- Pons V et al. (2020) Beneficial Roles of Microglia and Growth Factors in MS, a Brief Review. Front Cell Neurosci. PMID 33173466
- Pukoli D et al. (2023) Smouldering Lesion in MS: Microglia, Lymphocytes and Pathobiochemical Mechanisms. Int J Mol Sci. PMID 37628811
- Rosmus DD et al. (2022) The Role of Osteopontin in Microglia Biology: Current Concepts and Future Perspectives. Biomedicines. PMID 35453590
- Akay LA et al. (2021) Cell of all trades: oligodendrocyte precursor cells in synaptic, vascular, and immune function. Genes Dev. PMID 33526585
- Wang S et al. (2016) Amphiregulin Confers Regulatory T Cell Suppressive Function and Tumor Invasion via the EGFR/GSK-3β/Foxp3 Axis. J Biol Chem. PMID 27432879
- Soares LC et al. (2021) Novel Galectin-3 Roles in Neurogenesis, Inflammation and Neurological Diseases. Cells. PMID 34831271
- Matsushita M et al. (2022) Connecting the Dots Between the Gut-IGF-1-Prostate Axis: A Role of IGF-1 in Prostate Carcinogenesis. Front Endocrinol (Lausanne). PMID 35370981
- Peferoen L et al. (2014) Oligodendrocyte-microglia cross-talk in the central nervous system. Immunology. PMID 23981039
- Chen H et al. (2023) Role of regulatory T cells in spinal cord injury. Eur J Med Res. PMID 37161548
- Fiore NT et al. (2024) Interleukin-35 alleviates neuropathic pain and induces an anti-inflammatory shift in spinal microglia in nerve-injured male mice. Brain Behav Immun. PMID 39097202
- Wang LW et al. (2014) TNFR1-JNK signaling is the shared pathway of neuroinflammation and neurovascular damage after LPS-sensitized hypoxic-ischemic injury in the immature brain. J Neuroinflammation. PMID 25540015
- Wang Y et al. (2023) Regulatory T cells alleviate myelin loss and cognitive dysfunction by regulating neuroinflammation and microglial pyroptosis via TLR4/MyD88/NF-κB pathway in LPC-induced demyelination. J Neuroinflammation. PMID 36803990
- Brown EJ et al. (2001) Integrin-associated protein (CD47) and its ligands. Trends Cell Biol. PMID 11306274
- Bilbao D et al. (2014) Insulin-like growth factor-1 stimulates regulatory T cells and suppresses autoimmune disease. EMBO Mol Med. PMID 25339185